Mechanisms controlling RBP binding

Organism: Plasmodium falciparum 3D7
Source: Malaria Parasite Metabolic Pathways (MPMP)

Proteins in the map:
- eIF4A (EC 3.6.4.12): PF3D7_1468700 (eukaryotic initiation factor 4A helicase 45)
- eIF4E: PF3D7_0315100 (eukaryotic translation initiation factor 4E)
- eIF4G: PF3D7_1312900 (eukaryotic translation initation factor 4 gamma)
- EJC: PF3D7_1209000 (MAGO-binding protein, putative)
- hnRNPC: PF3D7_1004400 (RNA-binding protein, putative)
- IRP1 (EC 4.2.1.3): PF3D7_1342100 (aconitate hydratase)
- METLL14 (EC 2.1.1.62): PF3D7_1235500 (mRNA methyltransferase, putative, METTL14)
- METLL3 (EC 2.1.1.62): PF3D7_0729500 (n6-adenosine-methyltransferase mt-a70; METTL3)
- SMG1: PF3D7_1406000 (RNA-binding protein 8a, putative)
- UPF1: PF3D7_1005500 (regulator of nonsense transcripts 1, putative)
- UPF2: PF3D7_0925800 (regulator of nonsense transcripts 2, putative)
- UPF3: PF3D7_1327700 (regulator of nonsense transcripts 3B, putative)

Category: Genetic Information Processing > Transcription - RNA modification and degradation
